Automatic matches of the figure's words to Caenorhabditis elegans gene names (unchecked): atfs-1, flp-2, gcn-2

Caption: Outline of pathways controlling the mitochondrial unfolded protein response in C. elegans. (A) Cell autonomous pathways controlling UPRmt within a cell include signaling through the ATFS-1 transcription factor, which is normally targeted to mitochondria and degraded, but can get routed to the nucleus when mitochondrial protein import is blocked. The other pathway involves activation of GCN-2, which inhibits cytosolic protein synthesis. (B) Cell nonautonomous UPRmt is triggered in intestinal cells by neurotransmitters (serotonin and FLP-2) that are secreted by stressed neurons.
Paper: Cell Biology of the Mitochondrion. Alexander M. van der Bliek, et al. Genetics. 2017 Nov;207(3):843-871. PMC5676242, F9
Pathway figure: Outline of pathways controlling the mitochondrial unfolded protein response in C
